CTCF: pathway-derived functional interactions
Reactome functional interaction network. Organism: Homo sapiens.

CTCF acts on [expression control, same complex, shared input] ASH2L, KMT2D, NCOA3, PAGR1.
CTCF acts on [expression control, same complex] EZH2, H3C1, H4C1.
CTCF acts on [expression control] ABHD14B, ACE, ACO1, ACSS2, ACTA1, ACVRL1, ADAM19, ADAMTS8, ADGRG1, ADIRF, ADNP, AFAP1L2, AFDN, AGO1, AGO2, AHRR, AJUBA, ALDH1A2, ANKRD2, APBA3, APBB2, APP, ARK2N, ARL8B, ARMC5, ASCL1, ASF1B, ATAD2, ATG101, ATMIN, ATN1, ATXN1, B3GLCT, B9D1, BAK1, BATF, BAX, BAZ2A, BCAS3, BCL2, BCL2L1, BCL6, BCLAF1, BECN1, BIRC2, BMP6, BMP7, BPTF, BRCA1, BRIP1, BRMS1L, C1QBP, CAMK2D, CARM1, CASP7, CAVIN4, CCDC124, CCDC85B, CCL2, CCL3, CCL3L1, CCND1, CCNK, CCR1, CD4, CD80, CDC73, CDH5, CDK3, CDK5RAP3, CDK6, CDKN1C, CEBPB, CEBPE, CENPS, CEP85, CHCHD2, CHD4, CHD9, CIAO3, CIITA, CITED1, CLU, COL1A1, COL3A1, COMP, COMT, CREB3L2, CRKL, CSF1, CTCFL, CTSH, CXCR3, CYP1B1, DCAF11, DCN, DDX20, DHRS2, DKK1, DMRT2, DNAAF3, DNMT3A, DNMT3B, DPF1, EBF3, ECE1, EDAR, EDN1, EID2, EID2B, EIF5A, ELL3, ENDOG, EPAS1, EPB41L4B, EPOP, ERBB3, ESR2, EXT2, FABP3, FADS3, FAM220A, FAM3C, FAM50B, FANK1, FBXW7, FCER2, FERMT1, FLI1, FLRT3, FN1, FNBP1, FOXA1, FOXC2, FOXD2, FOXF1, FOXL1, FOXS1, FUT8, FXN, FXYD2, FZD2, G6PC1, GATAD1, GBA1, GBX1, GDF7, GFI1B, GLI1, GRHL3.
CTCF acts on [expression control] GRK2, GSC, GSE1, GYS1, H1-3, H2AC4, H2AC6, HDAC7, HEYL, HIC1, HIF1AN, HLA-DRB1, HM13, HOMEZ, HOXA5, HOXB5, HOXB7, HOXC10, HOXC5, HOXC6, HPN, HSPA8, ID1, IFI27, IGF2, IGFBP3, IGSF1, IKZF3, IL1A, IL1B, IL2RG, IL33, IL4I1, IL6, INHBA, IRF2, IRF2BP1, IRF9, IRX4, ITGA8, ITGAX, ITGB1BP1, JUP, KAT5, KDM3B, KLF1, KLHL3, LAT, LEF1, LILRB1, LMO1, LPIN3, LRRC32, LRRK2, LYL1, MAGEA9, MAGEC1, MAGEC2, MAML2, MAP2K1, MAP2K7, MAP3K5, MAPK1, MAPK11, MAPK14, MAPT, MB, MED20, MED23, MED4, MEGF8, MGRN1, MICAL2, MIF, MLF2, MLLT11, MMRN2, MRGBP, MTCL2, MTERF1, MTF2, MYC, MYH14, MYL2, MYO16, MYRF, NACC1, NAE1, NBN, NCOA4, NELL1, NFATC4, NFIL3, NFKB2, NFKBIA, NHERF1, NHLRC1, NKX2-1, NME1, NOD2, NOP53, NPC2, NPPC, NR0B2, NR2C1, NRG1, NRP2, NSD2, NTS, ODAD3, OMA1, P3H3, PAF1, PARP14, PAXBP1, PCBD2, PCBP2, PCNA, PDGFRA, PDLIM2, PDS5A, PDS5B, PHB1, PHIP, PIERCE1, PINK1, PLCG2, PLK3, PLPP3, PMF1, POLDIP2, PPARD, PPIF, PPM1D, PPM1F, PPP2CB, PPP2R5C, PRAME, PRDM7, PRICKLE4, PRKCB, PRMT1, PRMT3, PRMT5, PRNP, PRPF6, PSMC5, PSMD9, PTHLH, PTMA.
CTCF acts on [expression control] PTPN6, PTPRU, QKI, RAB38, RARS1, RBM15B, RBM4, RBPJL, RCC1, RCOR2, RECQL5, RERG, RFPL2, RFX7, RGMB, RHOT2, RHOXF2, RHOXF2B, RIPK3, RNF14, RNF141, ROM1, RPL5, RPS14, RTN2, RUNX3, RUVBL2, SAP130, SCAI, SCAND1, SFRP4, SH2B3, SKAP1, SLC2A10, SLC40A1, SMARCC2, SMARCD1, SNAI1, SNAI2, SNRNP200, SORBS3, SOST, SOX18, SOX8, SP140, SPDEF, SPI1, SPOCD1, SRP9, SRSF4, STAG2, STAP1, STAT3, STAT5A, SUB1, SUDS3, SUFU, SULT2B1, TAB1, TAF15, TAL1, TBX1, TBX10, TBX2, TBX21, TBX4, TBX6, TCEA2, TCF12, TESC, TFAM, TFAP2C, TFEC, TGFB1, TGM2, THAP11, TIPARP, TLK1, TLR6, TLR7, TMBIM6, TMEM119, TNFRSF1A, TNFRSF8, TNNI3, TOP3B, TOX4, TPR, TRAF6, TRIB1, TRIM24, TRIM37, TRIM48, TTC5, TWIST2, TYROBP, UBE2V1, UBR3, UBTF, USF2, USP2, USP9X, UTP3, VEGFA, VIM, VPS13D, VRTN, WARS1, WBP2, WNT1, WNT11, WNT7A, ZBTB20, ZBTB32, ZBTB34, ZBTB39, ZBTB45, ZFP64, ZIM2, ZMYND8, ZNF114, ZNF175, ZNF212, ZNF217, ZNF219, ZNF25, ZNF280B, ZNF3, ZNF335, ZNF341, ZNF354A, ZNF398, ZNF425, ZNF460, ZNF511, ZNF554, ZNF582, ZNF587, ZNF593, ZNF594, ZNF595, ZNF607, ZNF639, ZNF718, ZNF746, ZNF750, ZNF786, ZNF805, ZNF823, ZSCAN31.
CTCF is acted on by [expression control] E2F4.
CTCF is functionally linked, without direction, to [same complex, shared input] DPY30, EP300, KDM6A, KMT2C, NCOA6, PAXIP1, POLR2A, POLR2B, POLR2C, POLR2D, POLR2E, POLR2F, POLR2G, POLR2H, POLR2I, POLR2J, POLR2K, POLR2L, RBBP5, WDR5.
CTCF is functionally linked, without direction, to [same complex] EED, H3-3A, H3C15, HOXB1, MAFB, NCOR1, PBX1, PKNOX1, RARA, RARB, RBBP4, RBBP7, RXRA, SUZ12.